Transcriptomic analyses reveal increased expression of dioxygenases, monooxygenases, and other metabolizing enzymes involved in anthracene degradation in the marine alga Ulva lactuca
Transcriptomic analyses reveal increased expression of dioxygenases, monooxygenases, and other metabolizing enzymes involved in anthracene degradation in the marine alga Ulva lactuca. Alberto González, et al. Front Plant Sci. 2022;13:955601. PMC9530894, F2

Scheme of linear hydrocarbons degradation in Ulva lactuca. Pathway 3 involves alkane monooxygenase (alkB), alcohol dehydrogenase, and aldehyde dehydrogenase that oxidize the carboxy terminal methyl group of alkanes to a hydroxyl, aldehyde, and carboxylic acid group, thus producing fatty acid that are metabolized by β-oxidation pathway to produce acetyl-CoA that enter the TCA cycle.
